an N-acylsphing-4-enine(in) = an N-acylsphing-4-enine(out)
Rhea reaction RHEA:76987

Participants:
- an N-acylsphing-4-enine [N-acylsphingosine] (inside): CHEBI:52639; formula C19H36NO3R, charge 0; SMILES [1*]C(=O)N[C@@H](CO)[C@H](O)/C=C/CCCCCCCCCCCCC
- an N-acylsphing-4-enine [N-acylsphingosine] (outside): CHEBI:52639; formula C19H36NO3R, charge 0; SMILES [1*]C(=O)N[C@@H](CO)[C@H](O)/C=C/CCCCCCCCCCCCC
Reaction SMILES (left to right): [1*]C(=O)N[C@@H](CO)[C@H](O)/C=C/CCCCCCCCCCCCC>>[1*]C(=O)N[C@@H](CO)[C@H](O)/C=C/CCCCCCCCCCCCC
Status: approved, transport across a membrane, chemically balanced.
General form of 6 reaction(s):
- N-hexadecanoylsphing-4-enine(in) = N-hexadecanoylsphing-4-enine(out) (RHEA:45720)
- N-tetradecanoylsphing-4-enine(in) = N-tetradecanoylsphing-4-enine(out) (RHEA:85987)
- N-octadecanoylsphing-4-enine(in) = N-octadecanoylsphing-4-enine(out) (RHEA:85991)
- N-eicosanoyl-sphing-4-enine(in) = N-eicosanoyl-sphing-4-enine(out) (RHEA:85995)
- N-(docosanoyl)-sphing-4-enine(in) = N-(docosanoyl)-sphing-4-enine(out) (RHEA:85999)
- N-(15Z-tetracosenoyl)-sphing-4-enine(in) = N-(15Z-tetracosenoyl)-sphing-4-enine(out) (RHEA:86003)

Enzymes curated in Swiss-Prot (8 proteins, 8 organisms):
- Homo sapiens (Human): CERT1, Ceramide transfer protein (Q9Y5P4; experimental; PMID:15596449, PMID:17591919, PMID:18184806)
- Bos taurus (Bovine): CERT1, Ceramide transfer protein (Q9GKI7; by similarity)
- Cricetulus griseus (Chinese hamster) (Cricetulus barabensis griseus): CERT1, Ceramide transfer protein (Q6VVX2; by similarity)
- Danio rerio (Zebrafish) (Brachydanio rerio): cert1, Ceramide transfer protein (Q5M7Y0; by similarity)
- Mus musculus (Mouse): Cert1, Ceramide transfer protein (Q9EQG9; by similarity)
- Pongo abelii (Sumatran orangutan) (Pongo pygmaeus abelii): CERT1, Ceramide transfer protein (Q5R6M6; by similarity)
- Xenopus laevis (African clawed frog): cert1, Ceramide transfer protein (Q6NRZ4; by similarity)
- Xenopus tropicalis (Western clawed frog) (Silurana tropicalis): cert1, Ceramide transfer protein (Q6P3Q6; by similarity)

Literature: PMID:14685229, PMID:15596449
